Possible Mus musculus genes, matched automatically to the figure's text: am, Ide, Ad, Lar

Caption: Hydrophilic metabolites across the gut–liver axis and plasma in WD-fed MC4R KO mice. Comprehensive profiling of hydrophilic metabolites showing differences in abundance in the small intestinal contents (SI), large intestinal contents (LI), liver, and plasma obtained from melanocortin-4 receptor knockout (MC4R KO) mice fed a western diet (WD) for 12 weeks (n = 8) and wild-type (WT) mice fed a normal diet (ND) (n = 6). Each colored dot represents a metabolite that exhibits a statistically significant difference in relative abundance between the KO-WD and WT-ND groups. Statistical significance was determined by Wilcoxon rank-sum test, followed by Benjamini–Hochberg false discovery rate (FDR) correction to account for multiple comparisons, with adjusted p < 0.05. Red dots indicate significantly increased metabolites in KO-WD mice, whereas blue dots indicate significantly decreased metabolites. Hyphen (–) denotes metabolites that were not detected in the tissue, intestinal contents, or biofluid. Metabolites are categorized according to their major biochemical pathways, including carbohydrate metabolism (e.g., glycolysis and pentose phosphate pathway), amino acid metabolism (e.g., BCAA, Cys/Met, and Trp), lipid metabolism (e.g., fatty acyl carnitines and bile acids), nucleotides (purine and pyrimidine pathways), cofactors (e.g., nicotinate and riboflavin), and vitamins. Notably, saturated lipid species, such as specific fatty acyl carnitines and bile acid derivatives, are highlighted in blue-green, allowing the visual identification of lipid absorption, hepatic transformation, and systemic circulation in the context of MC4R deficiency and high-fat dietary stress. This figure provides a comprehensive tissue-specific and systemic snapshot of the metabolic perturbations along the gut–liver axis associated with the development of steatohepatitis and metabolic dysfunction in KO-WD mice
Paper: Cross-organ multi-omics profiling of microbiome and metabolome along the gut–liver axis in MASH model mice induced by western diet and MC4R knockout. Mitsuharu Matsumoto, et al. Gut Pathog. 2026;18(NA). PMC13040703, F2
Pathway figure: Hydrophilic metabolites across the gut–liver axis and plasma in WD-fed MC4R KO mice
